A biosynthetic gene cluster
Organism: Agrobacterium fabrum str. C58 (NCBI taxon 176299)
Biosynthetic class: NRPS, Type I; PKS
Locus: AE007870.2, positions 715559-769035. Evidence linking the locus to the compound: Enzymatic assays
Annotation: completeness unknown, quality questionable.

Genes, in cluster order
- panD (Atu3667, AAK89734.1; 155 aa, + strand): aspartate 1-decarboxylase
- Atu3668 (AAK89733.1; 173 aa, - strand): siderophore biosynthesis protein
- Atu3669 (AAK89732.2; 453 aa, - strand): siderophore biosynthesis protein. predicted role: transport
- Atu3670 (AAK89731.2; 1128 aa, - strand): siderophore biosynthesis protein. predicted role: biosynthetic; domain order Condensation_LCL - AMP-binding - PCP
- Atu3671 (AAK89730.1; 355 aa, - strand): siderophore biosynthesis protein. predicted role: other
- Atu3672 (AAK89729.1; 1520 aa, - strand): polyketide synthase, siderophore biosynthesis protein. predicted role: biosynthetic; domain order PKS_KS(Hybrid-KS) - PKS_AT - PKS_KR - PCP
- Atu3673 (AAK89728.2; 750 aa, - strand): siderophore biosynthesis protein. predicted role: biosynthetic, additional; domain order CAL_domain - PKS_PP
- Atu3674 (AAL44486.1; 67 aa, - strand): hypothetical protein
- Atu3675 (AAK89727.1; 1520 aa, + strand): peptide synthetase, siderophore biosynthesis protein. predicted role: biosynthetic; domain order Condensation_LCL - AMP-binding - PCP - TD
- Atu3676 (AAK89726.1; 298 aa, + strand): putative siderophore biosynthesis protein. predicted role: biosynthetic, additional
- Atu3677 (AAK89725.1; 491 aa, + strand): polyketide synthase, siderophore biosynthesis protein. predicted role: biosynthetic, additional; domain order Aminotran_3
- Atu3678 (AAK89724.2; 79 aa, + strand): putative siderophore biosynthesis protein. predicted role: biosynthetic, additional
- Atu3679 (AAK89723.1; 172 aa, + strand): putative siderophore biosynthesis protein. predicted role: biosynthetic; domains FbnL
- Atu3680 (AAK89722.2; 187 aa, + strand): putative siderophore biosynthesis protein. predicted role: biosynthetic; domains FbnM
- Atu3681 (AAK89721.2; 1477 aa, + strand): polyketide synthetase, siderophore biosynthesis protein. predicted role: biosynthetic; domain order PKS_KS(Hybrid-KS) - PKS_AT - PKS_KR - PCP
- Atu3682 (AAK89720.1; 2399 aa, + strand): non-ribosomal peptide synthetase, siderophore biosynthesis protein. predicted role: biosynthetic; domain order Condensation_LCL - AMP-binding - PCP - Heterocyclization - AMP-binding - PCP
- Atu3683 (AAK89719.2; 2563 aa, + strand): peptide synthetase, siderophore biosynthesis protein. predicted role: biosynthetic; domain order Condensation_LCL - AMP-binding - PCP - Condensation_LCL - AMP-binding - PCP - Epimerization - TIGR01720 - NRPS-COM_Cterm
- Atu3684 (AAK89718.1; 555 aa, + strand): siderophore biosynthesis protein. predicted role: biosynthetic, additional; domain order NRPS-COM_Nterm - Condensation_DCL - PCP
- Atu3685 (AAK89717.2; 248 aa, + strand): Thioesterase, putative siderophore biosynthesis protein. predicted role: biosynthetic, additional; domain order Thioesterase
- Atu3686 (AAK89716.1; 297 aa, + strand): putative siderophore biosynthesis protein
- Atu3687 (AAK89715.2; 812 aa, + strand): TonB-dependent receptor. predicted role: transport
- fecB (Atu3688, AAK89714.2; 306 aa, + strand): ABC transporter, membrane spanning protein (iron(III) dicitrate). predicted role: transport
- fecC (Atu3689, AAK89713.1; 349 aa, + strand): ABC transporter, membrane spanning protein (iron(III) dicitrate). predicted role: transport
- fecD (Atu3690, AAK89712.2; 324 aa, + strand): ABC transporter, membrane spanning protein (iron (III) dicitrate). predicted role: transport
- fecE (Atu3691, AAK89711.1; 267 aa, + strand): ABC transporter, nucleotide binding/ATPase protein (iron (III) dicitrate). predicted role: transport
- Atu3692 (AAK89710.2; 180 aa, + strand): sigma factor. predicted role: regulatory
- fecR (Atu3693, AAK89709.1; 323 aa, + strand): two component sensor kinase

Assembly line
Modules named Unk have no recorded position, so they may be out of order or listed twice.
Module Unk01 on Atu3670 (NRPS type1): adenylation selecting beta-alanine [Structure-based inference; ATP-PPi exchange assay]
Module Unk02 on Atu3682 (NRPS type1): adenylation selecting alanine [Structure-based inference; ATP-PPi exchange assay]
Module Unk03 on Atu3682 (NRPS type1): adenylation selecting cysteine [Structure-based inference; ATP-PPi exchange assay]
Module Unk04 on Atu3683 (NRPS type1): adenylation selecting glycine [Structure-based inference; ATP-PPi exchange assay]
Module Unk05 on Atu3683 (NRPS type1): adenylation selecting alanine [Structure-based inference; ATP-PPi exchange assay]
Module Unk06 on Atu3675 (NRPS type1): adenylation selecting 3-hydroxytyrosine [Structure-based inference; ATP-PPi exchange assay]

References: PMID 33373180, doi:10.1021/acschembio.0c00809

This cluster makes fabrubactin A, fabrubactin B (MIBiG BGC0002107).

Compounds
- fabrubactin A: SMILES CCCCCCCC(O)CC(O)(C(=O)O)C(=O)NCCC(=O)NCCC(O)(C(=O)O)C(=O)NC(C)C1=NC(C(=O)NCC(=O)NC(C)C(=O)NCC(=O)NC2CC3=CC(O)=C(O)C=C3[N+](C)(C)C2)=CS1; bioactivity: siderophore; database ids npatlas:NPA033168
- fabrubactin B: SMILES CCCCCCCC(O)CC(O)(C(=O)O)C(=O)NC(C)C(=O)NCCC(O)(C(=O)O)C(=O)NC(C)C1=NC(C(=O)NCC(=O)NC(C)C(=O)NCC(=O)NC2CC3=CC(O)=C(O)C=C3[N+](C)(C)C2)=CS1; bioactivity: siderophore; database ids npatlas:NPA033169